Pathway: trans-4-coumarate biosynthesis
Organism: Vigna radiata var. radiata (Mung bean) (Phaseolus aureus)

Class: Phenylpropanoid metabolism

Sub-pathway: trans-4-coumarate from trans-cinnamate
Step 1 of 1: Trans-cinnamate 4-monooxygenase, gene CYP73A2, UniProt P37115, EC 1.14.14.91
  (E)-cinnamate + reduced [NADPH--hemoprotein reductase] + O2 = (E)-4-coumarate + oxidized [NADPH--hemoprotein reductase] + H2O + H(+) [RHEA:10608]
  Cofactors: heme
  Location: Membrane; Single-pass membrane protein
  Evidence for the pathway: curator inference
